# C1b-C1y:*-O2x:C1z+C8y-C1y+C8y; C1z-C1y:O2x-*:C1b+C5x+O1a-C1y+C5x+O1a; O2x-O2x:C1z+*-*+C1y:C8y-C8y
KEGG reaction class RC03580 (atom-type changes at the reaction centre, the different atoms and the matched atoms)

## Substrate-product pairs
  Taxifolin / Alphitonin
  Dihydrokaempferol / Maesopsin

## Reactions
  Taxifolin <=> Alphitonin (R13083)
  Dihydrokaempferol <=> Maesopsin (R13084)
